# HSPA1A (heat shock protein family A (Hsp70) member 1A)

Organism: Homo sapiens
Source: PhosphoSitePlus regulatory sites

Modified sites with a known effect (11):
- T66 phosphorylation: VALNPQNtVFDAKRL | domain HSP70 | function: intracellular localization; protein conformation | process: cell cycle regulation | PMID 30108182
- K77 acetylation: AKRLIGRkFGDPVVQ | domain HSP70 | function: protein stabilization; molecular association, regulation; ubiquitination; enzymatic activity, induced | process: apoptosis, inhibited | protein binding: CHIP (disrupted); HIP (induced); HSP40 (disrupted) | other binding: Other (induced) | PMID 27708256; 30356017
- K126 acetylation: ISSMVLTkMKEIAEA | domain HSP70 | function: sumoylation | process: autophagy, induced | note: acetylation induces sumoylation of PIK3C3 | PMID 23569248
- K159 acetylation: DSQRQATkDAGVIAG | domain HSP70 | function: sumoylation | process: autophagy, induced | note: acetylation induces sumoylation of PIK3C3 | PMID 23569248
- R416 methylation: VMTALIKrNSTIPTK | domain HSP70 | function: protein stabilization | process: carcinogenesis, induced; cell growth, induced; apoptosis, inhibited | other binding: RNA (induced) | note: binding and stabilization of BCL2 mRNA | PMID 32699135
- S418 phosphorylation: TALIKRNsTIPTKQT | domain HSP70 | process: apoptosis, inhibited | PMID 25900241
- R447 methylation: IQVYEGErAMTKDNN | domain HSP70 | function: protein stabilization | process: carcinogenesis, induced; cell growth, induced; apoptosis, inhibited | other binding: RNA (induced) | note: binding and stabilization of BCL2 mRNA | PMID 32699135
- Y525 phosphorylation: MVQEAEKyKAEDEVQ | domain HSP70 | function: intracellular localization | note: Phosphorylation at Y525 facilitates nuclear acumulation of HSP70 following heat stress. | PMID 10843914
- S631 phosphorylation: AQGPKGGsGSGPTIE | function: activity, induced; protein stabilization; intracellular localization | process: apoptosis, induced | protein binding: CHIP (disrupted) | note: spindle elongation; Promotes deubiquitination and stabilization of HSP70 along with SOD2 import and stabilization, regulates mitochondrial redox balance | PMID 24623308; 30485823
- S633 phosphorylation: GPKGGSGsGPTIEEV | function: intracellular localization | process: apoptosis, induced | note: spindle elongation | PMID 24623308
- T636 phosphorylation: GGSGSGPtIEEVD__ | function: protein stabilization; molecular association, regulation | process: carcinogenesis, induced; cell growth, induced | protein binding: HOPX (induced); CHIP (disrupted) | note: cell proliferation increased | PMID 22824801; 35148989

Protein type: Chaperone; Heat shock protein; Motility/polarity/chemotaxis
UniProt: P0DMV8
